Possible Homo sapiens genes, matched automatically to the figure's text: EGFR, PC, LPCAT2

Caption: Schematic representation of the positive crosstalk between epidermal growth factor receptor (EGFR) and the platelet-activating factor (PAF) pathway in cervical cancer cells. In our hypothesized model, EGFR activation induces gene expression of the lysophosphatidylcholine acyltransferase 2 (LPCAT2) enzyme, a member of the PAF biosynthesis pathway. EGFR can also induce the expression of PAF receptor (PAFR), which, then, can be activated by the PAF produced by LPCAT2 in EGFR-expressing cancer cells, in an autocrine fashion, or surrounding cells in a paracrine mechanism. PAFR can induce EGFR transactivation through the cleavage and release of EGF-like ligands from the plasma membrane, promoting MAPK activation and cell migration. The bidirectional interaction between the EGFR and the LPCAT-PAF-PAFR axis reveals the presence of a positive feedback loop. Still, the activation of both EGFR and PAFR leads to the expression of the inflammatory enzyme COX-2. COX-2 produces prostanoids, such as prostaglandin E2 (PGE2), using arachidonic acid released after the enzymatic action of cPLA2, the same enzyme that initiates the PAF biosynthesis pathway. Studies have shown that PGE2, like PAF, has an important pro-inflammatory and pro-tumoral effect, being able to transactivate EGFR. Genes upregulated by EGFR are indicated by blue arrows. Therefore, EGFR rises as a central pillar of the signaling pathways mediated by GPCRs, inducing a more aggressive phenotype in cervical cancer cells.
Paper: Interplay Between EGFR and the Platelet-Activating Factor/PAF Receptor Signaling Axis Mediates Aggressive Behavior of Cervical Cancer. Juliana L. Souza, et al. Front Oncol. 2020;10:557280. PMC7773908, F7
Pathway figure: Positive crosstalk between epidermal growth factor receptor (EGFR) and the platelet-activating factor (PAF) pathway in cervical cancer cells
